1,5,7-trihydroxy-6,8-dimethoxyanthraquinone (cpd25768) in ModelSEED biochemistry

formula C16H12O7, charge 0, mass 316.0; SMILES COc1c(O)c(OC)c2c(c1O)C(=O)c1cccc(O)c1C2=O; InChIKey XXQBOYIMJVUYPA-UHFFFAOYSA-N

MetaCyc CPD-9630

Formed in:
- 1,7-dihydroxy-5,6,8-trimethoxyanthraquinone => 1,5,7-trihydroxy-6,8-dimethoxyanthraquinone (rxn28430)
- 2,8-dihydroxy-1,3-dimethoxyanthraquinone => 1,5,7-trihydroxy-6,8-dimethoxyanthraquinone (rxn28442)
Consumed in:
- 1,5,7-trihydroxy-6,8-dimethoxyanthraquinone => 1,3,5,8-tetrahydroxy-2-methoxyanthraquinone (rxn28429)